Equation: uridine(32) in tRNA = pseudouridine(32) in tRNA
Participants:
- uridine(32) in tRNA: GENERIC:10107; reactive part UMP residue (CHEBI:65315, position 32)
- pseudouridine(32) in tRNA: GENERIC:10108; reactive part psi-uridine residue (CHEBI:65314, position 32)
Reaction SMILES (left to right): *O[C@H]1[C@@H](O)[C@H](N2C=CC(=O)NC2=O)O[C@@H]1COP(*)(=O)[O-]>>*O[C@H]1[C@@H](O)[C@H](C2=CNC(=O)NC2=O)O[C@@H]1COP(*)(=O)[O-]
Status: approved, chemically balanced.
Specific form of: a uridine in tRNA = a pseudouridine in tRNA (RHEA:54572)

Enzymes curated in Swiss-Prot (17 proteins, 16 organisms):
- Escherichia coli (strain K12): rluA (P0AA37; experimental; PMID:7493321)
- Homo sapiens (Human): RPUSD2 (Q8IZ73; experimental; PMID:41136621, PMID:41698914)
- Saccharomyces cerevisiae (strain ATCC 204508 / S288c) (Baker's yeast): PUS9 (Q12069; experimental; PMID:15466869, PMID:25219674); RIB2 (Q12362; experimental; PMID:15466869)
- Escherichia coli O157:H7: rluA (Q8XA10; by similarity)
- Escherichia coli O6:H1 (strain CFT073 / ATCC 700928 / UPEC): rluA (Q8FL93; by similarity)
- Haemophilus ducreyi (strain 35000HP / ATCC 700724): rluA (P59831; by similarity)
- Haemophilus influenzae (strain ATCC 51907 / DSM 11121 / KW20 / Rd): rluA (P44782; by similarity)
- Mus musculus (Mouse): Rpusd2 (Q149F1; by similarity)
- Pasteurella multocida (strain Pm70): rluA (Q9CK02; by similarity)
- Salmonella typhi: rluA (Q8Z9J5; by similarity)
- Salmonella typhimurium (strain LT2 / SGSC1412 / ATCC 700720): rluA (Q8ZRV9; by similarity)
- Shigella flexneri: rluA (P0AA38; by similarity)
- Vibrio cholerae serotype O1 (strain ATCC 39315 / El Tor Inaba N16961): rluA (Q9KP71; by similarity)
- Vibrio parahaemolyticus serotype O3:K6 (strain RIMD 2210633): rluA (Q87LD3; by similarity)
- Vibrio vulnificus (strain CMCP6): rluA (Q8DCG0; by similarity)
- Yersinia pestis: rluA (Q8ZIK1; by similarity)

Literature: PMID:7493321, PMID:15466869, PMID:17188032

Enzyme classification: EC 5.4.99.28, tRNA pseudouridine(32) synthase
Gene Ontology function: GO:0160151 tRNA pseudouridine(32) synthase activity
Cross-references: EcoCyc RXN-11842; MetaCyc RXN-11842
Rhea entry RHEA:42544.
